hydrogen production I

Source: MetaCyc pathway diagram

Identifier: PWY-6744

Processes:
1. 2 an oxidized ferredoxin [iron-sulfur] cluster + 2 H2 + NAD+ => NADH + 3 H+ + 2 a reduced ferredoxin [iron-sulfur] cluster
